# Amlodipine maleate (USAN)
KEGG drug D02914
Also called: Amvaz (TN)

Properties:
  Formula: C20H25ClN2O5. C4H4O4
  Exact mass: 524.1562
  Mol weight: 524.95

Efficacy:
  Antihypertensive, Vasodilator, Calcium channel blocker

Targets:
  CACNA1-L

Pathways of the targets:
  Calcium signaling pathway (hsa04020)
  Cardiac muscle contraction (hsa04260)
  Adrenergic signaling in cardiomyocytes (hsa04261)
  Vascular smooth muscle contraction (hsa04270)

Metabolism:
  Enzyme: CYP3A4

Class:
  Cardiovascular agent
  DG01575  Calcium channel blocker
  DG01496  Calcium channel L type blocker
  DG03231  Antihypertensive
  DG01928  Dihydropyridine calcium channel blocker
  Metabolizing enzyme substrate
  DG01633  CYP3A/CYP3A4 substrate
  DG02913  CYP3A4 substrate

Classification:
  Anatomical Therapeutic Chemical (ATC) classification > C CARDIOVASCULAR SYSTEM > C08 CALCIUM CHANNEL BLOCKERS > C08C SELECTIVE CALCIUM CHANNEL BLOCKERS WITH MAINLY VASCULAR EFFECTS > C08CA Dihydropyridine derivatives > C08CA01 Amlodipine
  Drug groups > Cardiovascular agent > DG01575  Calcium channel blocker > DG01496  Calcium channel L type blocker > DG00322  Amlodipine
  Drug groups > Cardiovascular agent > DG03231  Antihypertensive > DG01928  Dihydropyridine calcium channel blocker > DG00322  Amlodipine
  Drug groups > Metabolizing enzyme substrate > DG01633  CYP3A/CYP3A4 substrate > DG02913  CYP3A4 substrate > DG00322  Amlodipine
  Target-based classification of drugs > Ion channels > Voltage-gated ion channels > Calcium channels > CACNA1-L
  Drug metabolizing enzymes and transporters [br08309.html] > Drug metabolizing enzymes

Comment:
  Dihydropyridine derivative
  ATC code: C08CA01
  Chemical structure group: DG00322
  Product (DG00322): D00615<JP/US> D11881<US>
  Product (mixture): D10805<JP> D11069<US>

Cross-references:
  CAS: 88150-47-4
  PubChem: 17397071
  LigandBox: D02914
  J-GLOBAL: J2.204.618G
